Coenzyme F420 biosynthesis in Rhodococcus jostii (strain RHA1)

Class: Cofactor biosynthesis

Member: Phosphoenolpyruvate guanylyltransferase 1, gene fbiD (RHA1_ro06504), UniProt Q0S2F9, EC 2.7.7.105
  phosphoenolpyruvate + GTP + H(+) = enolpyruvoyl-2-diphospho-5'-guanosine + diphosphate [RHEA:30519]
  Evidence for the pathway: by sequence model
Member: Phosphoenolpyruvate guanylyltransferase 2, gene fbiD (RHA1_ro11040), UniProt Q0RVJ9, EC 2.7.7.105
  phosphoenolpyruvate + GTP + H(+) = enolpyruvoyl-2-diphospho-5'-guanosine + diphosphate [RHEA:30519]
  Evidence for the pathway: by sequence model
